Transcriptional activation of DNA repair mediated by UPS-dependent pathways
The ubiquitin-proteasome system in cancer, a major player in DNA repair. Part 2: transcriptional regulation. Panagiotis J Vlachostergios, et al. J Cell Mol Med. 2009 Sep;13(9b):3019-3031. PMC4516462, F3

Transcriptional activation of DNA repair mediated by UPS-dependent pathways. The induction of DNA repair genes in response to DNA damage involves the activation (NF-κB) or stabilization (p53) of regulatory proteins in a UPS-controlled process. The activation of the NF-κB pathway results in upregulation of MGMT, Ku70 and Ku80 expression. The stabilization of p53 coordinates the induction of BER, NER, MMR, DR, HR, NHEJ, FA genes and accessory (GADD45, p53R2, PML) or suspending (PPM1D) factors, acting both independently and downstream of BRCA1. *Abbreviations: NEMO, NF-κB essential modulator; IκB, inhibitor of κB; NF-κB, nuclear factor kappa B; MGMT, O6-methylguanine-DNA methyltransferase; NHEJ, non-homologous end-joining; DR, direct repair; NER, nucleotide-excision repair; GGR, global genomic repair; TCR, transcription-coupled repair; CSA, Cockayne syndrome protein A; CSB, Cockayne syndrome protein B; RNA pol II, RNA polymerase II; XPG, Xeroderma pigmentosum complementation group G; XPF, Xeroderma pigmentosum complementation group F; ERCC1, excision repair cross-complementing rodent repair deficiency complementation group 1; PCNA, proliferating cell nuclear antigen protein; Pol γ, ɛ, DNA polymerases γ, ɛ; Lig 1, DNA-ligase 1; Top1, topoisomerase 1; Top2α, topoisomerase 2α; Top2β, topoisomerase 2β; SSB, single-strand break; PARP, poly-ADP-ribose polymerase; XRCC1, X-ray repair complementing defective repair in Chinese hamster cells 1; BER, base-excision repair; DSB, double-strand break; HR, homologous recombination; NHEJ, non-homologous end joining; Rpn4p, proteasome-related protein 4p; MPG, 3-methyladenine-DNA glycosylase; HR23, homologue of Rad23; COX-2, cyclooxygenase (COX) 2; GADD45, growth arrest and DNA damage 45; PPM1D, protein phosphatase 1D magnesium-dependent, delta isoform; MSH2, MutS homolog 2; PMS2 post-meiotic segregation increased 2; MLH1, MutL homolog 1; KARP-1, Ku86 autoantigen-related protein-1; FANCC, Fanconi anemia, complementation group C; p53R2, ribonucleotide reductase small subunit; UNG2, uracil DNA glycosylase; MDC1, mediator of DNA-damage checkpoint 1.

Text mining of the figure suggests these Homo sapiens genes: MDM2, BRCA1, PML, MPG, PCNA, DDB2, MSH2, XPC, PMS2, RAD51, MGMT, MLH1, FANCC
Text mining of the figure suggests these Mus musculus genes: Mdm2, Brca1, Pml, Mpg, Pcna, Ddb2, Msh2, Xpc, Pms2, Rad51, Mgmt, Mlh1, Fancc, fa
